MNXR187049: reaction in the MetaNetX namespace

Reaction: 2-oxohex-3-enedioic acid + chloride = 5-chlorocarbonyl-2-hydroxy-penta-2,4-dienate + H2O
Mass and charge balanced.
Compounds:
- 2-oxohex-3-enedioic acid (MNXM1371232; chebi:64927), C6H6O5, charge 0, SMILES O=C(O)CC=CC(=O)C(=O)O
- chloride (MNXM735978; chebi:17996), Cl, charge -1, SMILES [Cl-]
- 5-chlorocarbonyl-2-hydroxy-penta-2,4-dienate (MNXM726121; seedM:cpd22887), C6H4ClO4, charge -1, SMILES O=C(Cl)CC=CC(=O)C(=O)[O-]
- H2O (WATER; mnx:WATER), H2O, charge 0, SMILES [H]O[H]

The same reaction in each source database:
- ModelSEED rxn46751: H2O + 5-chlorocarbonyl-2-hydroxy-penta-2,4-dienate = 2 H+ + Cl- + (2Z,4E)-2-hydroxyhexa-2,4-dienedioate
